Pathway figure: Summary of the E
Paper: Divergence of Substrate Specificity and Function in the Escherichia coli Hotdog-fold Thioesterase Paralogs YdiI and YbdB. John A. Latham, et al. Biochemistry. 2014 Jul 29;53(29):4775-4787. PMC4116150, F2

Caption: Summary of the E. coli enterobactin biosynthestic pathway. (A) Ordering of the clustered genes encoding the steps of the biosynthetic pathway (blue) and the genes encoding proteins involved in enterobactin transport and function (black). The proofreading hotdog-fold thioesterase YbdB gene is colored red. The chemical steps of the biosynthetic pathway catalyzed by the enzymes isochorismate synthase (EntC), bifunctional isochorismate lyase/aryl carrier protein (EntB), 2,3-dihydro-2,3-dihydroxybenzoate dehydrogenase (EntA), phosphopantetheinyltransferase component of entobacterin synthase multienzyme complex (EntD), enterobactin synthase component F (EntF), and 2,3 dihydroxybenzoate-AMP ligase (EntE). (B) Depiction of the mischarging of EntB catalyzed by EntD or holoEntB catalyzed EntE, and the EntB-regenerating thioester hydrolysis reaction (rescue) catalyzed by YbdB (aka EntH). In the figure, “R” can represent any organic group.
